a 16alpha-hydroxysteroid (cpd39381) in ModelSEED biochemistry

formula C19H31OR, charge 0; SMILES *C1[C@H](O)CC2C3CCC4CCCCC4(C)C3CCC21C

Synonyms: 16alpha-hydroxy steroids

ChEBI 16799

Consumed in:
- a 16alpha-hydroxysteroid <=> a 16beta-hydroxysteroid (rxn49014)
- NADP + a 16alpha-hydroxysteroid <=> NADPH + H+ + a 16-oxosteroid (rxn49311)
- NAD + a 16alpha-hydroxysteroid <=> NADH + H+ + a 16-oxosteroid (rxn49312)